Organism: Fusarium fujikuroi IMI 58289
Core enzymes: NR-PKS

Genes, in cluster order
- bik1 (FFUJ_06742; CCT67991.1; 2036 aa, -): polyketide synthase Bik1
- bik2 (FFUJ_06743; CCT67992.1; 489 aa, -): FAD-dependent monooxygenase Bik2
- bik3 (FFUJ_06744; CCT67993.1; 453 aa, +): methyltransferase Bik3
- bik4 (FFUJ_06745; CCT67994.1; 326 aa, +): short-chain dehydrogenase/reductase Bik4
- bik5 (FFUJ_06746; CCT67995.1; 743 aa, -): transcription factor Bik5
- bik6 (FFUJ_06747; CCT67996.1; 485 aa, +): major facilitator superfamily transporter Bik6

References: PMID 19400779, doi:10.1111/j.1365-2958.2009.06695.x

The cluster makes bikaverin (FunBGCs FBGC00238).